Caption: Peptide/amino acid transport and metabolism and cofactor synthesis in Gs and Au cells. The schematic representation contains protein names and gene loci (if protein short names were not provided for ORFs based on conserved sequences) in red. Each gene locus contains only the last 4 and 5 numbers of the Au and Gs gene accession terms, respectively. Details on the proteins (quantities and descriptions) are provided in datasets of the Supplemental File S2. Metabolite names are depicted in black. Blue arrows illustrate an enzymatic activity or pathway step, while black arrows indicate a transport process. The darker the color of the circle behind each protein name, the higher its average abundance in CB datasets. Blue: Gs proteins; green: Au proteins; gray: protein not detected in the proteomes. Cofactors, in light green script, are depicted next to enzymes where applicable: Me2+ (metal ion), Zn2+ (zinc), py (pyridoxal-5′-phosphate). DHA indicates dihydroxyacetone; “P,” phosphate; PPP, pentose-phosphate pathway; “?” indicates that a gene is predicted to catalyze an enzymatic step based on a domain with a predicted function or its gene neighborhood.
Paper: Aerococcus urinae and Globicatella sanguinis Persist in Polymicrobial Urethral Catheter Biofilms Examined in Longitudinal Profiles at the Proteomic Level. Yanbao Yu, et al. Biochem Insights. 2019;12:1178626419875089. PMC6753514, F3
Pathway figure: Peptide/amino acid transport and metabolism and cofactor synthesis in Gs and Au cells
